Pathway figure: Model describing the modulation of MLP quality control at the proteasome by BAG6 and SGTA
Paper: Binding of SGTA to Rpn13 selectively modulates protein quality control. Pawel Leznicki, et al. J Cell Sci. 2015 Sep 1;128(17):3187-3196. PMC4582187, F7
Possible Homo sapiens genes, matched automatically to the figure's text: UBL4A, SGTA, TPR, BAG6

Caption: Model describing the modulation of MLP quality control at the proteasome by BAG6 and SGTA. The heterotrimeric BAG6 complex, composed of Bag6, TRC35 and UBL4A, recognises cytosolic MLPs and stimulates their ubiquitylation. It might also contribute to substrate delivery to the proteasome following the interaction of the Bag6 subunit with Rpn10 (; ). SGTA is recruited to the C-terminal region of Rpn13 through its central TPR domain (this study), in concert with MLPs that might bind to SGTA and/or the Pru domain of Rpn13, depending on their ubiquitylation status. The proteasome-associated deubiquitylase UCH37 also binds Rpn13 (; ; ), providing a potential molecular basis for a putative ‘rescue pathway’ that facilitates the deubiquitylation of previously modified MLPs (; ). The proximity of the Rpn10 and Rpn13 subunits () is consistent with the suggestion that, following delivery to the proteasome, substrates undergo cycles of ubiquitylation and deubiquitylation in response to the respective actions of the BAG6 complex and SGTA (; ; ; ). The Hsp70 and Hsp90 molecular chaperones could also contribute to this hypothetical quality-control process (; ).
